superpathway of coenzyme A biosynthesis III (mammals)

Organisms with evidence: Escherichia coli str. K-12 substr. MG1655, Helicobacter pylori 26695, Homo sapiens, Arabidopsis thaliana, Saccharomyces cerevisiae
Source: MetaCyc

Identifier: COA-PWY-1
Synonyms: CoA biosynthesis
Pathway class: Coenzyme A Biosynthesis
Sub-pathways: coenzyme A biosynthesis II (eukaryotic)
Expected taxonomic range: Mammalia
Key reactions: phosphopantothenate--cysteine ligase (ATP); phosphopantothenate--cysteine ligase (ATP)

Reaction steps:
1. (R)-pantothenate + ATP => H+ + (R)-4'-phosphopantothenate + ADP (EC 2.7.1.33; PANTOTHENATE-KIN-RXN)
   enzyme: pantothenate kinase [Escherichia coli], encoded by coaA (b3974); cofactors: Mg2+; inhibited by N-heptylpantothenamide (competitive), coenzyme A (competitive), N-pentylpantothenamide (competitive); located in cytosol
   enzyme: pantothenate kinase [Helicobacter pylori], encoded by coaX (HP_0862); located in cytosol
   enzyme: pantothenate kinase [Homo sapiens], encoded by PANK3 (Q9H999), PANK2 (Q9BZ23), PANK4 (Q9NVE7), PANK1 (Q8TE04)
   enzyme: pantothenate kinase [Arabidopsis thaliana], encoded by AtPANK2 (At4g32180), AtPANK1
   enzyme: pantothenate kinase, gene not recorded (protein pantothenate kinase 1)
   enzyme: pantothenate kinase [Saccharomyces cerevisiae], encoded by CAB1 (YDR531W)
2. (R)-4'-phosphopantothenate + L-cysteine + ATP => H+ + (R)-4'-phosphopantothenoyl-L-cysteine + diphosphate + AMP (EC 6.3.2.51; RXN66-555)
   enzyme: phosphopantothenate--cysteine ligase (ATP) [Homo sapiens], encoded by PPCS (Q9HAB8)
   enzyme: phosphopantothenoylcysteine synthetase [Arabidopsis thaliana], encoded by PPCS1 (At1g12350)
   enzyme: phosphopantothenate-cysteine ligase [Saccharomyces cerevisiae], encoded by CAB2 (YIL083C)
3. H+ + (R)-4'-phosphopantothenoyl-L-cysteine => 4'-phosphopantetheine + CO2 (EC 4.1.1.36; P-PANTOCYSDECARB-RXN)
   enzyme: phosphopantothenoylcysteine decarboxylase, gene not recorded
   enzyme: phosphopantothenoylcysteine decarboxylase [Saccharomyces cerevisiae], encoded by CAB3 (YKL088W) + VHS3 (YOR054C) + SIS2 (YKR072C)
   enzyme: phosphopantothenoylcysteine decarboxylase [Homo sapiens], encoded by PPCDC (MDS018)
   enzyme: 4'-phosphopantothenoylcysteine decarboxylase [Escherichia coli], encoded by dfp (b3639); cofactors: FMN; located in cytosol
   enzyme: phosphopantothenoylcysteine decarboxylase [Arabidopsis thaliana], encoded by AtCoaC
4. H+ + 4'-phosphopantetheine + ATP => 3'-dephospho-CoA + diphosphate (EC 2.7.7.3; PANTEPADENYLYLTRAN-RXN)
   enzyme: pantetheine-phosphate adenylyltransferase [Escherichia coli], encoded by coaD (b3634); cofactors: Mg2+; inhibited by coenzyme A (competitive); located in cytosol
   enzyme: 4'-phosphopantetheine adenylyltransferase, gene not recorded
   enzyme: 4'-phosphopantotheine adenylyltransferase [Homo sapiens], encoded by COASY (PSEC0106)
   enzyme: pantetheine-phosphate adenylyltransferase [Saccharomyces cerevisiae], encoded by CAB4 (YGR277C)
   enzyme: 4'-phosphopantotheine adenylyltransferase [Arabidopsis thaliana], encoded by AtCoaD
5. 3'-dephospho-CoA + ATP => coenzyme A + ADP + H+ (EC 2.7.1.24; DEPHOSPHOCOAKIN-RXN)
   enzyme: dephospho-CoA kinase [Saccharomyces cerevisiae], encoded by CAB5 (YDR196C)
   enzyme: dephospho-CoA kinase [Homo sapiens], encoded by COASY (PSEC0106)
   enzyme: dephospho-CoA kinase [Escherichia coli], encoded by coaE (b0103); located in cytosol
   enzyme: dephospho-CoA kinase, gene not recorded
   enzyme: dephospho-CoA kinase [Arabidopsis thaliana], encoded by AtCoaE

Genes (25): coaA, coaX, PANK3, PANK2, AtPANK2, PANK4, PANK1, CAB1, AtPANK1, PPCS, PPCS1, CAB2, CAB3, VHS3, SIS2, PPCDC, dfp, AtCoaC, coaD, COASY, CAB4, AtCoaD, CAB5, coaE, AtCoaE
